LPS lipid A biosynthesis in Vesicomyosocius okutanii subsp. Calyptogena okutanii (strain HA)

Class: Bacterial outer membrane biogenesis

Member: Bifunctional protein GlmU, gene glmU (COSY_0932), UniProt A5CVK9, EC 2.7.7.23, 2.3.1.157
  alpha-D-glucosamine 1-phosphate + acetyl-CoA = N-acetyl-alpha-D-glucosamine 1-phosphate + CoA + H(+) [RHEA:13725]
  N-acetyl-alpha-D-glucosamine 1-phosphate + UTP + H(+) = UDP-N-acetyl-alpha-D-glucosamine + diphosphate [RHEA:13509]
  Cofactors: Mg(2+)
  Location: Cytoplasm
  Function: Catalyzes the last two sequential reactions in the de novo biosynthetic pathway for UDP-N-acetylglucosamine (UDP-GlcNAc). The C-terminal domain catalyzes the transfer of acetyl group from acetyl coenzyme A to glucosamine-1-phosphate (GlcN-1-P) to produce N-acetylglucosamine-1-phosphate (GlcNAc-1-P), which is converted into UDP-GlcNAc by the transfer of uridine 5-monophosphate (from uridine 5-triphosphate), a reaction catalyzed by the N-terminal domain.
  Evidence for the pathway: by sequence model
Member: UDP-3-O-acylglucosamine N-acyltransferase, gene lpxD (COSY_0508), UniProt A5CWN8, EC 2.3.1.191
  a UDP-3-O-[(3R)-3-hydroxyacyl]-alpha-D-glucosamine + a (3R)-hydroxyacyl-[ACP] = a UDP-2-N,3-O-bis[(3R)-3-hydroxyacyl]-alpha-D-glucosamine + holo-[ACP] + H(+) [RHEA:53836]
  Evidence for the pathway: by sequence model
